Candidate Mus musculus genes, from OCR of the figure and alias matching: oh, Apk, sb

Caption: Figure.
Paper: Bioactive biodegradable polycitrate nanoclusters enhances the myoblast differentiation and in vivo skeletal muscle regeneration via p38 MAPK signaling pathway. Yi Guo, et al. Bioact Mater. 2020 Sep;5(3):486-495. PMC7162996, GA1
Pathway figure: Bioactive biodegradable polycitrate nanoclusters enhances the myoblast differentiation and in vivo skeletal muscle regeneration via p38 MAPK signaling pathway
